Protein glycosylation in Streptococcus agalactiae

Class: Protein modification

Member: UDP-N-acetylglucosamine--peptide N-acetylglucosaminyltransferase GtfA subunit, gene gtfA, UniProt Q3S2Y2, EC 2.4.1.-
  L-seryl-[protein] + UDP-N-acetyl-alpha-D-glucosamine = 3-O-[N-acetyl-alpha-D-glucosaminyl]-L-seryl-[protein] + UDP + H(+) [RHEA:59872]
  Location: Cytoplasm. Cell membrane; Peripheral membrane protein
  Evidence for the pathway: experimental (PMID:21862581)
Member: UDP-N-acetylglucosamine--peptide N-acetylglucosaminyltransferase stabilizing protein GtfB, gene gtfB, UniProt Q3S2Y1
  Location: Cell membrane; Peripheral membrane protein
  Function: Required for the polymorphic O-glycosylation of the serine-rich repeat protein Srr2. A stabilizing protein that is part of the accessory SecA2/SecY2 system specifically required to export serine-rich repeat proteins, probably Srr2 in this organism. The GtfA-GtfB (Gtf1-Gtf2 in this bacteria) complex adds GlcNAc from UDP-GlcNAc to Srr2 substrate, attaching the first sugar residue. Stabilizes the glycosylation activity of GtfA in vivo. Upon expression in a gtfB deletion mutant of S.parasanguis, GtfB confers incorrect glycosylation and partial complementation of a biofilm formation defect, while GtfA/GtfB restores correct expression of serine-rich repeat protein Fap1 and completely restores a biofilm formation defect in a S.parasanguis double gtfA-gtfB deletion.
  Evidence for the pathway: experimental (PMID:21862581)
